siRNA and miRNA pathways
Action and Reaction: The Biological Response to siRNA and Its Delivery Vehicles. Rosemary L Kanasty, et al. Mol Ther. 2012 Mar;20(3):513-524. PMC3293611, F1

siRNA and miRNA pathways. Exogenous double-stranded RNA (dsRNA) introduced into the cytoplasm is cleaved by Dicer into 21-nt fragments with 2-nt overhangs on the 3′ ends. The antisense strand, or guide strand, is loaded into the RNA-induced silencing complex and the sense or passenger strand is cleaved by Argonaute-2 (Ago-2). The activated RISC-siRNA complex seeks out messenger RNA (mRNA) that hybridizes with the guide strand and cleaves this mRNA. The same silencing machinery participates in gene silencing by endogenous miRNAs. miRNAs usually hybridize imperfectly with target mRNA, which leads to translational repression rather than cleavage of target mRNA. Off-target gene silencing by synthetic siRNA is thought to occur when the siRNA seed region is partially complementary to 3′UTR sequences, causing siRNAs to enter the miRNA pathway. siRNA, short interfering RNA; miRNA, microRNA; nt, nucleotide; RISC, RNA-induced silencing complex; UTR, untranslated region.

Possible Homo sapiens genes, matched automatically to the figure's text: DROSHA, DICER1, MAN2C1, FBXW7, SCPEP1
